(GlcNAc)3 (Man)9 (P)1 (Asn)1
KEGG glycan G11897

[Properties]
- Mass: 2148.8 (Asn)
- Composition: (GlcNAc)3 (Man)9 (P)1 (Asn)1

[Cross-references]
- CCSD
- GlyTouCan: G23890HU
- JCGGDB: JCGG-STR000187
